ZDHHC13 (Homo sapiens): relations recorded in PhosphoSitePlus

ZDHHC13 has its phosphorylation controlled by ATR [PMID 23749302, 28869973]; PRKAA1 [PMID 36701140].